glutamate-1-semialdehyde aminotransferase (Glutamate-1-semialdehyde 2,1-aminomutase, hemL, UniProt P23893)

Organism: Escherichia coli K-12
Cofactors: Pyridoxal 5'-phosphate
EC: 5.4.3.8
Copies in the complex: 2

Function
Involved in glutamate-1-semialdehyde 2,1-aminomutase activity. (S)-4-amino-5-oxopentanoate = 5- aminolevulinate.

Reactions catalysed
8 (S)-4-amino-5-oxopentanoate => 8 5-Aminolevulinic acid